Organism: Homo sapiens
Category: Metabolite Pathway / Disease

Description
Prolidase deficiency is an autosomal recessive disorder. The enzyme prolidase cleaves iminodipeptides with N-terminal proline or hydroxyproline. Collagen has high levels of iminoacids therefore, these dipeptidases are important for collagen metabolism. A defect in this enzyme causes accumulation of imidodipeptides in urine. Symptoms include skin lesions, anemia, dysmorphism, mental retardation, and ptosis (drooping eyelid).

Reactions and transport
1. Carbon dioxide + 2 Adenosine triphosphate + Ammonia + Water => Carbamoyl phosphate + Phosphoric acid + 2 Adenosine diphosphate; catalyst: Carbamoyl-phosphate synthase [ammonia], mitochondrial (CPS1); EC 6.3.4.16; in Mitochondrion
2. Carbamoyl phosphate + Ornithine => Citrulline + Phosphate; catalyst: Ornithine carbamoyltransferase, mitochondrial (OTC); EC 2.1.3.3; in Mitochondrial Matrix
3. Transport: 0 Citrulline [Mitochondrial Matrix] + Ornithine [Cytoplasm] => 0 Citrulline [Cytoplasm] + Ornithine [Mitochondrial Matrix]; transporter: Mitochondrial ornithine transporter 1 (SLC25A15)
4. L-Aspartic acid + Citrulline + Adenosine triphosphate => Adenosine monophosphate + Argininosuccinic acid + Pyrophosphate; catalyst: Argininosuccinate synthase (ASS1); EC 6.3.4.5; in Cytoplasm
5. 2 Argininosuccinic acid => Fumaric acid + L-Arginine; catalyst: Argininosuccinate lyase (ASL); EC 4.3.2.1; in Cytoplasm
6. L-Arginine + Water => Ornithine + Urea; catalyst: Arginase-1 (ARG1); EC 3.5.3.1; in Cytoplasm
7. 4 Oxygen + 2 L-Arginine + 3 NADPH => 2 Nitric oxide + 3 NADP + 2 N(omega)-Hydroxyarginine + 4 Water; catalyst: Nitric-oxide synthase, brain (NOS1); EC 1.14.13.39; in Cell Membrane
8. Glycine + L-Arginine <=> Guanidoacetic acid + Ornithine; catalyst: Glycine amidinotransferase, mitochondrial (GATM); EC 2.1.4.1; in Mitochondrial Matrix
9. Guanidoacetic acid + S-Adenosylmethionine => Creatine + S-Adenosylhomocysteine; catalyst: Guanidinoacetate N-methyltransferase (GAMT); EC 2.1.1.2; in Cytoplasm
10. Creatine + Adenosine triphosphate => Phosphocreatine + Adenosine diphosphate; catalyst: Creatine kinase B-type (CKB); EC 2.7.3.2; in Cytoplasm
11. L-Arginine + tRNA(Arg) + Adenosine triphosphate => Adenosine monophosphate + Pyrophosphate + L-Arginyl-tRNA(Arg); catalyst: Probable arginine--tRNA ligase, mitochondrial (RARS2); EC 6.1.1.19; in Mitochondrial Matrix
12. Oxoglutaric acid + Ornithine <=> L-Glutamic γ-semialdehyde + L-Glutamic acid; catalyst: Ornithine aminotransferase, mitochondrial (OAT); EC 2.6.1.13; in Mitochondrial Matrix
13. Water + L-Glutamic acid + NAD => Ammonia + Oxoglutaric acid + NADH; catalyst: Glutamate dehydrogenase 1, mitochondrial (GLUD1); EC 1.4.1.3; in Mitochondrial Matrix
14. L-Glutamic γ-semialdehyde + Water + NAD => L-Glutamic acid + NADH + Hydrogen Ion; catalyst: Delta-1-pyrroline-5-carboxylate dehydrogenase, mitochondrial (ALDH4A1); EC 1.2.1.88; in Mitochondrial Matrix
15. L-Glutamic γ-semialdehyde <=> 1-Pyrroline-5-carboxylic acid; spontaneous; in Mitochondrial Matrix
16. 2 Water + 1-Pyrroline-5-carboxylic acid + NAD <=> L-Glutamic acid + NADH; catalyst: Delta-1-pyrroline-5-carboxylate dehydrogenase, mitochondrial (ALDH4A1); EC 1.2.1.88; in Mitochondrial Matrix
17. 1-Pyrroline-5-carboxylic acid <=> L-Proline; catalyst: Proline dehydrogenase 1, mitochondrial (PRODH); EC 1.5.5.2; in Mitochondrial Matrix
18. L-Proline => D-Proline; in Cytosol
19. D-Proline + Water + Oxygen => 1-Pyrroline-2-carboxylic acid + Hydrogen peroxide + Ammonia; catalyst: D-amino-acid oxidase (DAO); EC 1.4.3.3; in Lysosome
20. Adenosine triphosphate + tRNA(Pro) + L-Proline => Adenosine monophosphate + L-Prolyl-tRNA(Pro) + Pyrophosphate; catalyst: Bifunctional glutamate/proline--tRNA ligase (EPRS1); EC 6.1.1.17; in Cytoplasm
21. L-Proline + NAD => 1-Pyrroline-5-carboxylic acid + NADH; catalyst: Pyrroline-5-carboxylate reductase 2 (PYCR2); EC 1.5.1.2; in Cytoplasm
22. Oxygen + Oxoglutaric acid + L-Proline => 4-Hydroxyproline + Carbon dioxide + Succinic acid; catalyst: Prolyl 4-hydroxylase (P4HA3); EC 1.14.11.2; in Cytoplasm
23. Water + 4-Hydroxyproline + Oxygen => 1-Pyrroline-4-hydroxy-2-carboxylate + Hydrogen peroxide + Ammonia; catalyst: D-amino-acid oxidase (DAO); EC 1.4.3.3; in Lysosome
24. 4-Hydroxyproline <=> Pyrroline hydroxycarboxylic acid; catalyst: Proline dehydrogenase 1, mitochondrial (PRODH); EC 1.5.5.2; in Mitochondrial Matrix
25. NAD + Water + Pyrroline hydroxycarboxylic acid => 4-Hydroxy-L-glutamic acid + NADPH; catalyst: Delta-1-pyrroline-5-carboxylate dehydrogenase, mitochondrial (ALDH4A1); EC 1.2.1.88; in Mitochondrion
26. Oxalacetic acid + 4-Hydroxy-L-glutamic acid => L-Aspartic acid + 4-Hydroxy-2-oxoglutaric acid; catalyst: Aspartate aminotransferase, cytoplasmic (GOT1); in Cytosol
27. 4-Hydroxy-L-glutamic acid <=> L-4-Hydroxyglutamate semialdehyde; catalyst: Proline dehydrogenase 1, mitochondrial (PRODH); EC 1.5.5.2; in Mitochondrion
28. NAD + 4-Hydroxy-L-glutamic acid + Water => NADPH + L-4-Hydroxyglutamate semialdehyde; catalyst: Delta-1-pyrroline-5-carboxylate dehydrogenase, mitochondrial (ALDH4A1); EC 1.2.1.88; in Mitochondrion
29. Pyrroline hydroxycarboxylic acid <=> L-4-Hydroxyglutamate semialdehyde; spontaneous; in Mitochondrion
30. 4-Hydroxyproline + NAD => NADH + Pyrroline hydroxycarboxylic acid; catalyst: Pyrroline-5-carboxylate reductase 2 (PYCR2); EC 1.5.1.2; in Cytoplasm

Linked pathways
D-Arginine and D-Ornithine Metabolism (SMP0000036) via Ornithine, L-Arginine; Alanine Metabolism (SMP0000055) via L-Aspartic acid; Citric Acid Cycle (SMP0000057) via Fumaric acid

Proteins
Delta-1-pyrroline-5-carboxylate dehydrogenase, mitochondrial (ALDH4A1, P30038); Ornithine aminotransferase, mitochondrial (OAT, P04181); Carbamoyl-phosphate synthase [ammonia], mitochondrial (CPS1, P31327); Probable arginine--tRNA ligase, mitochondrial (RARS2, Q5T160); Proline dehydrogenase 1, mitochondrial (PRODH, O43272); Bifunctional glutamate/proline--tRNA ligase (EPRS1, P07814); Prolyl 4-hydroxylase subunit alpha-3 (P4HA3, Q7Z4N8); Aspartate aminotransferase, cytoplasmic (GOT1, P17174); Pyrroline-5-carboxylate reductase 2 (PYCR2, Q96C36); Arginase-1 (ARG1, P05089); Argininosuccinate lyase (ASL, P04424); Glycine amidinotransferase, mitochondrial (GATM, P50440); Creatine kinase B-type (CKB, P12277); D-amino-acid oxidase (DAO, P14920); Argininosuccinate synthase (ASS1, P00966); Mitochondrial ornithine transporter 1 (SLC25A15, Q9Y619); Nitric oxide synthase, brain (NOS1, P29475); Ornithine carbamoyltransferase, mitochondrial (OTC, P00480); Guanidinoacetate N-methyltransferase (GAMT, Q14353); Glutamate dehydrogenase 1, mitochondrial (GLUD1, P00367)

Metabolites
1-Pyrroline-2-carboxylic acid; 1-Pyrroline-4-hydroxy-2-carboxylate; 1-Pyrroline-5-carboxylic acid; 4-Hydroxy-2-oxoglutaric acid; 4-Hydroxy-L-glutamic acid; 4-Hydroxyproline; Adenosine diphosphate; Adenosine monophosphate; Adenosine triphosphate; Ammonia; Argininosuccinic acid; Carbamoyl phosphate; Carbon dioxide; Citrulline; Creatine; D-Proline; Fumaric acid; Glycine; Guanidoacetic acid; Hydrogen Ion; Hydrogen peroxide; L-4-Hydroxyglutamate semialdehyde; L-Arginine; L-Aspartic acid; L-Glutamic acid; L-Glutamic γ-semialdehyde; L-Proline; N(omega)-Hydroxyarginine; NAD; NADH; NADP; NADPH; Nitric oxide; Ornithine; Oxalacetic acid; Oxoglutaric acid; Oxygen; Phosphate; Phosphocreatine; Phosphoric acid; Pyrophosphate; Pyrroline hydroxycarboxylic acid; S-Adenosylhomocysteine; S-Adenosylmethionine; Succinic acid; Urea; Water

References
PMID 2705457, PMID 1688567, PMID 3139928, PMID 26110198, PMID 30066404, PMID 19030957, PMID 9806879, PMID 6194510, PMID 6321498, PMID 11941481, PMID 3391281, PMID 3463959, PMID 2644168, PMID 9711878, PMID 12955727, PMID 11474210, PMID 3426581, PMID 3377777, PMID 3399399, PMID 3456579, PMID 3816496, PMID 2507357, PMID 8621661

Pathway: Prolidase Deficiency (PD) (SMP0000207, PW000083)